Protocadherin beta-12 (gene PCDHB12, UniProt Q9Y5F1, HMDBP07902, locus 5q31); also called PCDH-beta-12

Organism: Homo sapiens
Location: Cell membrane; Single-pass type I membrane protein
General function: Involved in calcium ion binding
Specific function: Potential calcium-dependent cell-adhesion protein. May be involved in the establishment and maintenance of specific neuronal connections in the brain
Domains: Cadherin (PF00028), Cadherin_2 (PF08266)

Associated metabolites:
Calcium

Gene Ontology:
Component: cell part; membrane; plasma membrane
Function: ion binding; cation binding; metal ion binding; binding; calcium ion binding
Process: cellular process; cell adhesion; cell-cell adhesion; homophilic cell adhesion

References:
PMID 15489334, PMID 10380929, PMID 11322959